Possible Homo sapiens genes, matched automatically to the figure's text: APP

Caption: Human APP proteolytic pathways and structures of amyloid-beta (Aβ) monomer, fibril, and oligomers. Human APP proteolysis in the non-amyloidogenic pathway and the amyloidogenic pathway. The purple areas in the upper part of the figure, following the arrows, are the structure of Aβ (1–28), the solution structure of Aβ (1–40), and Aβ (10–35) forming a collapsed coil structure. At the top of the figure is a proposed pathway for the conversion of Aβ monomers to higher-order oligomers, protofibrils, and fibrils. Adapted with the permission of Ref. 10. Copyright © Acta Pharmacologica Sinica, 2017
Paper: New insights into translational research in Alzheimer's disease guided by artificial intelligence, computational and systems biology. Shulan Jiang, et al. Acta Pharm Sin B. 2025 Oct;15(10). PMC12541637, F2
Pathway figure: Human APP proteolytic pathways and structures of amyloid-beta (AB) monomer, fibril, and oligomers
